Relations of Homo sapiens EEF1A1P22 in Comparative Toxicogenomics Database, through Pathway Commons
Pathway Commons computed the links between genes from records about chemicals. Many just mean that two genes share a chemical or a treatment in the cited papers.

EEF1A1P22 has its expression controlled by INS [PMID 28628672].
EEF1A1P22 is affected by 3-isobutyl-1-methyl-7H-xanthine [PMID 28628672]; bisphenol F [PMID 28628672]; dexamethasone [PMID 28628672]; indometacin [PMID 28628672].